One subsystem of iEcSMS35_1347, a genome-scale metabolic model of Escherichia coli SMS-3-5: 20 reactions and 5 genes.

1. Deoxyribose transport via diffusion extracellular to periplasm
   Deoxyribose [extracellular space] ⇌ Deoxyribose [periplasm]
   Genes: phoE [EcSMS35_0295] or ompN [EcSMS35_1776] or ompC [EcSMS35_2364]

2. 3 Phospho D glycerate transport via diffusion extracellular to periplasm
   3-Phospho-D-glycerate [extracellular space] ⇌ 3-Phospho-D-glycerate [periplasm]
   Genes: phoE [EcSMS35_0295] or ompN [EcSMS35_1776] or ompC [EcSMS35_2364]

3. Citrate transport via diffusion extracellular to periplasm
   Isocitrate [extracellular space] ⇌ Isocitrate [periplasm]
   Genes: phoE [EcSMS35_0295] or ompN [EcSMS35_1776] or ompC [EcSMS35_2364]

4. Salmochelin SX via diffusion extracellular to periplasm
   Salmochelin-SX [extracellular space] ⇌ Salmochelin-SX [periplasm]
   Genes: phoE [EcSMS35_0295] or ompN [EcSMS35_1776] or ompC [EcSMS35_2364]

5. L cystine transport via diffusion extracellular to periplasm
   L Cystine [extracellular space] ⇌ L Cystine [periplasm]
   Genes: phoE [EcSMS35_0295] or ompN [EcSMS35_1776] or ompC [EcSMS35_2364]

6. Oxaloacetate transport via diffusion extracellular to periplasm, EC 5.3.2.2
   Oxaloacetate [extracellular space] ⇌ Oxaloacetate [periplasm]
   Genes: ompN [EcSMS35_1776] or phoE [EcSMS35_0295] or ompC [EcSMS35_2364]

7. Tetrathionate transport via diffusion extracellular to periplasm
   Tetrathionate [extracellular space] ⇌ Tetrathionate [periplasm]
   Genes: phoE [EcSMS35_0295] or ompN [EcSMS35_1776] or ompC [EcSMS35_2364]

8. D Tagatose transport via diffusion extracellular to periplasm
   D-Tagatose [extracellular space] ⇌ D-Tagatose [periplasm]
   Genes: phoE [EcSMS35_0295] or ompN [EcSMS35_1776] or ompC [EcSMS35_2364]

9. Cisaconitat transport via diffusion extracellular to periplasm
   Cis-Aconitate [extracellular space] ⇌ Cis-Aconitate [periplasm]
   Genes: phoE [EcSMS35_0295] or ompN [EcSMS35_1776] or ompC [EcSMS35_2364]

10. D Glycerate 2 phosphate transport via diffusion extracellular to periplasm
   D-Glycerate 2-phosphate [extracellular space] ⇌ D-Glycerate 2-phosphate [periplasm]
   Genes: phoE [EcSMS35_0295] or ompN [EcSMS35_1776] or ompC [EcSMS35_2364]

11. Formamide transport via diffusion extracellular to periplasm
   Formamide [extracellular space] ⇌ Formamide [periplasm]
   Genes: phoE [EcSMS35_0295] or ompN [EcSMS35_1776] or ompC [EcSMS35_2364]

12. Aminoimidazole riboside transport via diffusion extracellular to periplasm
   Aminoimidazole-riboside [extracellular space] ⇌ Aminoimidazole-riboside [periplasm]
   Genes: phoE [EcSMS35_0295] or ompN [EcSMS35_1776] or ompC [EcSMS35_2364]

13. AEP transport via diffusion extracellular to periplasm
   2-Aminoethylphosphonate [extracellular space] ⇌ 2-Aminoethylphosphonate [periplasm]
   Genes: phoE [EcSMS35_0295] or ompN [EcSMS35_1776] or ompC [EcSMS35_2364]

14. Raffinose transport transport via diffusion extracellular to periplasm
   Raffinose [extracellular space] ⇌ Raffinose [periplasm]
   Genes: phoE [EcSMS35_0295] or ompF [EcSMS35_2191] or ompN [EcSMS35_1776] or ompC [EcSMS35_2364]

15. Cellobiose transport transport via diffusion extracellular to periplasm
   Cellobiose [extracellular space] ⇌ Cellobiose [periplasm]
   Genes: phoE [EcSMS35_0295] or ompF [EcSMS35_2191] or ompN [EcSMS35_1776] or ompC [EcSMS35_2364]

16. Cellobiose transport via permease
   Cellobiose [periplasm] → Cellobiose [cytosol]
   Genes: bglH [EcSMS35_1636]

17. 3 hydroxyphenylacetic acid transport via diffusion extracellular to periplasm
   3 Hydroxyphenylacetic acid [extracellular space] ⇌ 3 Hydroxyphenylacetic acid [periplasm]
   Genes: phoE [EcSMS35_0295] or ompF [EcSMS35_2191] or ompN [EcSMS35_1776] or ompC [EcSMS35_2364]

18. D Galactosamine transport transport via diffusion extracellular to periplasm
   D Galactosamine [extracellular space] ⇌ D Galactosamine [periplasm]
   Genes: phoE [EcSMS35_0295] or ompF [EcSMS35_2191] or ompN [EcSMS35_1776] or ompC [EcSMS35_2364]

19. Salicin transport transport via diffusion extracellular to periplasm
   Salicin [extracellular space] ⇌ Salicin [periplasm]
   Genes: phoE [EcSMS35_0295] or ompF [EcSMS35_2191] or ompN [EcSMS35_1776] or ompC [EcSMS35_2364]

20. Salicin transport via permease
   Salicin [periplasm] → Salicin [cytosol]
   Genes: bglH [EcSMS35_1636]

Genes: phoE, ompN, ompC, bglH, ompF

Subsystem: Transport Outer Membrane Porin